Abcb1b (MGI:MGI:97568)
Organism: Mus musculus
Type: Gene Ontology causal activity model

Other statements:
- Abcb1b (located in intercellular canaliculus) [PMID 12068294]
- Abcb1b (located in mitochondrion) [PMID 18614015]